EC 2.3.1.59: gentamicin 2'-N-acetyltransferase (BRENDA)
Synonyms: AAC(2')-Ia, ACC(2'), acetyltransferase, gentamicin 2'-, gentamicin acetyltransferase II

Protein in Providencia sp.: clinical isolate [Chevereau 1974]
Substrates and products in Providencia sp.: acetyl-CoA + butirosin -> CoA + ? (acetylated at 30% the rate of gentamicin C1) [Chevereau 1974]; acetyl-CoA + dideoxykanamycin -> CoA + N2'-diacetyldideoxykanamycin (acetylated at 92% the rate of gentamicin C1) [Chevereau 1974]; acetyl-CoA + gentamicin B -> CoA + N2'-acetylgentamycin (7% of the activity with gentamicin C1) [Chevereau 1974]; acetyl-CoA + gentamicin C1 -> CoA + N2'-acetylgentamicin C1 (best substrate) [Chevereau 1974]; acetyl-CoA + gentamicin C1a -> CoA + N2'-acetylgentamicin C1a (acetylated at 86% the rate of gentamicin C1) [Chevereau 1974]; acetyl-CoA + kanamycin B -> CoA + N2-acetylkanamycin B (acetylated at 14% the rate of gentamicin C1) [Chevereau 1974]; acetyl-CoA + kanamycin C -> CoA + N2'-acetylkanamycin C (acetylated at 40% the rate of gentamicin C1) [Chevereau 1974]; acetyl-CoA + neomycin B -> CoA + N2'-acetylneomycin B (acetylated at 10% the rate of gentamicin C1) [Chevereau 1974]; acetyl-CoA + ribostamycin -> CoA + N2'-acetylribostamycin (acetylated at 15% the rate of gentamicin C1) [Chevereau 1974]; acetyl-CoA + sisomicin -> CoA + N3'-acetylsisomicin (acetylated at 71% the rate of gentamicin C1) [Chevereau 1974]; acetyl-CoA + tobramycin -> CoA + N2'-acetyltobramycin (acetylated at 58% the rate of gentamicin C1) [Chevereau 1974]; acetyl-CoA of soluble fragments of peptidoglycan + tobramycin -> ? (acetylated at 58% the rate of gentamicin C1) [Chevereau 1974]; no substrates are kanamycin A and 1-hydroxyaminobutyric acid kanamycin A-derivative BB-K 8 [Chevereau 1974]; N-acetyl-D-glucosamine + tobramycin -> D-glucosamine + N2'-acetyltobramycin (acetylated at 58% the rate of gentamicin C1) [Chevereau 1974]
pH optimum in Providencia sp.: 6 (kanamycin C) [Chevereau 1974]; 6.6 (gentamicin C) [Chevereau 1974]
pH range in Providencia sp.: 5.7-6.5 (about half-maximal activity at pH 5.7 and 6.5, kanamycin C) [Chevereau 1974]; 6.4-7.6 (about half-maximal activity at pH 6.4 and 7.6, gentamicin C) [Chevereau 1974]
Stability in Providencia sp.: activity in crude enzyme preparation is stable to repeated freezing and thawing [Chevereau 1974]

Protein in Streptomyces spectabilis: studied in [Benveniste 1973]
Natural substrates and products in Streptomyces spectabilis: modification of antibiotics [Benveniste 1973]
Substrates and products in Streptomyces spectabilis: acetyl-CoA + gentamicin C1 -> CoA + N2'-acetylgentamicin C1 [Benveniste 1973]; acetyl-CoA + gentamicin C1a -> CoA + N2'-acetylgentamicin C1a (acetylates 2'-amino group of hexose moiety) [Benveniste 1973]; acetyl-CoA + kanamycin B -> CoA + N2-acetylkanamycin B [Benveniste 1973]; acetyl-CoA + kanamycin C -> CoA + N2'-acetylkanamycin C [Benveniste 1973]; acetyl-CoA + paromomycin -> CoA + N2'-acetylparomomycin [Benveniste 1973]
Localisation in Streptomyces spectabilis: cytoplasm [Benveniste 1973]
pH optimum in Streptomyces spectabilis: 5.3 [Benveniste 1973]
Application in Streptomyces spectabilis: analysis (rapid analysis of antibiotic concentration in serum) [Benveniste 1973]

Protein in Providencia stuartii: studied in [Payie 1997, Payie 1996]; PR50 [Clarke 1996]
Natural substrates and products in Providencia stuartii: enzyme may have a physiological role in secondary metabolism, its activity on aminoglycosides is simply fortouitous [Payie 1997]; the enzyme may contribute to the O-acetylation of peptidoglycan [Clarke 1996]; the enzyme contributes to the O-acetylation of peptidoglycan. Mutants that either underexpress or overexpress the aac(2')-Ia gene are characterized phenotypically to possess either lower or higher levels of peptidoglycan O-acetylation, respectively, compared to the wild-type. Providencia stuartii PR100, with 42-44% peptidoglycan O-acetylation compared to 54% of the wild-type, appears as irregular rods. Strains PR50.LM3 and PR51, with increased levels of peptidoglycan O-acetylation, 63% and 65% respectively, appear as coccobacilli or chain formers [Payie 1996]
Substrates and products in Providencia stuartii: acetyl-CoA + tobramycin -> CoA + N2'-acetyltobramycin [Payie 1997]; acetyl-CoA of soluble fragments of peptidoglycan + tobramycin -> ? [Payie 1997]; N-acetyl-D-glucosamine + tobramycin -> D-glucosamine + N2'-acetyltobramycin [Payie 1997]

Protein in Providencia sp. 164: clinical isolate [Chevereau 1974]
Substrates and products in Providencia sp. 164: acetyl-CoA + gentamicin C1 -> CoA + N2'-acetylgentamicin C1 (best substrate) [Chevereau 1974]; acetyl-CoA + gentamicin C1a -> CoA + N2'-acetylgentamicin C1a (acetylated at 86% the rate of gentamicin C1) [Chevereau 1974]; acetyl-CoA + sisomicin -> CoA + N3'-acetylsisomicin (acetylated at 71% the rate of gentamicin C1) [Chevereau 1974]; acetyl-CoA + tobramycin -> CoA + N2'-acetyltobramycin (acetylated at 58% the rate of gentamicin C1) [Chevereau 1974]; no substrates are kanamycin A and 1-hydroxyaminobutyric acid kanamycin A-derivative BB-K 8 [Chevereau 1974]

Protein in Streptomyces kanamyceticus: studied in [Benveniste 1973]
Substrates and products in Streptomyces kanamyceticus: acetyl-CoA + gentamicin C1a -> CoA + N2'-acetylgentamicin C1a [Benveniste 1973]
Application in Streptomyces kanamyceticus: analysis (rapid analysis of antibiotic concentration in serum) [Benveniste 1973]

Protein in Providencia stuartii PR50: PR50 [Clarke 1996]
Natural substrates and products in Providencia stuartii PR50: the enzyme may contribute to the O-acetylation of peptidoglycan [Clarke 1996]

Protein in no activity in Morganella morganii / no activity in Proteus myxofaciens / no activity in Proteus vulgaris / no activity in Providencia heimbachae / no activity in Providencia rustigianii / Proteus penneri / Providencia rettgeri: studied in [Clarke 1996]

References:
[Benveniste 1973] Benveniste, R.; Davies, J. Aminoglycoside antibiotic-inactivating enzymes in actinomycetes similar to those present in clinical isolates of antibiotic-resistant bacteria (1973), Proc. Natl. Acad. Sci. USA, 70, 2276-2280.
[Chevereau 1974] Chevereau, M.; Daniels, P.J.L.; Davies, J.; LeGoffic, F. Aminoglycoside resistance in bacteria medicated by gentamicin acetyltransferase II, an enzyme modifying the 2-amino group of aminoglycoside antibiotics (1974), Biochemistry, 13, 598-603.
[Payie 1997] Payie, K.G.; Clarke, A.J. Characterization of gentamicin 2'-N-acetyltransferase from Providencia stuartii: its use of peptidoglycan metabolites for acetylation of both aminoglycosides and peptidoglycan (1997), J. Bacteriol., 179, 4106-4114.
[Clarke 1996] Clarke, A.J.; Francis, D.; Keenleyside, W.J. The prevalence of gentamicin 2'-N-acetyltransferase in the Proteeae and its role in the O-acetylation of peptidoglycan (1996), FEMS Microbiol. Lett., 145, 201-207.
[Payie 1996] Payie, K.G.; Strating, H.; Clarke, A.J. The role of O-acetylation in the metabolism of peptidoglycan in Providencia stuartii (1996), Microb. Drug Resist., 2, 135-140.